BioModels BIOMD0000000793, file Chen2011_1swapped.xml: Chen2011/1 - bone marrow invasion absolute model

Organism: Homo sapiens
Publication: PMID 21967667
Annotated as: NCIT:C20625

The paper describes a model of tumor invasion to bone marrow. Created by COPASI 4.26 (Build 213)
This model is described in the article: Modeling invasion of metastasizing cancer cells to bone marrow utilizing ecological principles Kun-Wan Chen, Kenneth J Pienta Theoretical Biology and Medical Modelling 2011, 8:36
Abstract:
Background: The invasion of a new species into an established ecosystem can be directly compared to the steps involved in cancer metastasis. Cancer must grow in a primary site, extravasate and survive in the circulation to then intravasate into target organ (invasive species survival in transport). Cancer cells often lay dormant at their metastatic site for a long period of time (lag period for invasive species) before proliferating (invasive spread). Proliferation in the new site has an impact on the target organ microenvironment (ecological impact) and eventually the human host (biosphere impact). Results: Tilman has described mathematical equations for the competition between invasive species in a structured habitat. These equations were adapted to study the invasion of cancer cells into the bone marrow microenvironment as a structured habitat. A large proportion of solid tumor metastases are bone metastases, known to usurp hematopoietic stem cells (HSC) homing pathways to establish footholds in the bone marrow. This required accounting for the fact that this is the natural home of hematopoietic stem cells and that they already occupy this structured space. The adapted Tilman model of invasion dynamics is especially valuable for modeling the lag period or dormancy of cancer cells. Conclusions: The Tilman equations for modeling the invasion of two species into a defined space have been modified to study the invasion of cancer cells into the bone marrow microenvironment. These modified equations allow a more flexible way to model the space competition between the two cell species. The ability to model initial density, metastatic seeding into the bone marrow and growth once the cells are present, and movement of cells out of the bone marrow niche and apoptosis of cells are all aspects of the adapted equations. These equations are currently being applied to clinical data sets for verification and further refinement of the models.

Compartments: bone marrow (size 1) BTO:0000141, NCIT:C94498

Species
- H: initial 0.5; CL:0000037. HSC density init=0.5/0.85/0.84
- T: initial 0.0001; CL:0001064. cancer cell density int=0.0001/0.01/0.0001

Reactions
1. Tumor growth: (nothing) => T
   rate = bone_marrow * hg(b1, T)
   GO:0008283
2. Tumor death: T => (nothing)
   rate = bone_marrow * u1 * T
   GO:0008219
3. HSC growth: (nothing) => H
   modifier: T (lowers the rate)
   rate = bone_marrow * tg(b2, T, H)
   GO:0008283
4. HSC death: H => (nothing)
   rate = bone_marrow * u2 * H
   GO:0008219
5. HSC inhibition: H => (nothing)
   modifier: T (raises the rate)
   rate = bone_marrow * ti(b1, T, H)
   GO:0008219

Functions
- hg(b1, T) = b1 * T * (1 - T)
- tg(b2, T, H) = b2 * H * (1 - T - H)
- ti(b1, T, H) = b1 * T * H

Parameters
b1 = 0.2 1; u1 = 0.1 1; b2 = 0.8 1; u2 = 0.1 1